Regulator: TSHB (thyroid stimulating hormone subunit beta)
Species: Homo sapiens
Database: CollecTRI2
Regulator class: other regulator or complex
Content: signed links from curated resources and from text mining of abstracts (ExTRI2); counts in brackets are statements of an increase or a decrease

Activated targets (1):
- SLC5A5 (solute carrier family 5 member 5): SIGNOR (2 up, 0 down); PMID 14623893
